Caption: Construction strategy for the CCR3−/− (CKO) mice.
Paper: Gene knockdown of CCR3 reduces eosinophilic inflammation and the Th2 immune response by inhibiting the PI3K/AKT pathway in allergic rhinitis mice. Jiasheng Yuan, et al. Sci Rep. 2022;12:5411. PMC8969185, F5
Pathway figure: Gene knockdown of CCR3 reduces eosinophilic inflammation and the Th2 immune response by inhibiting the PI3K/AKT pathway in allergic rhinitis mice
